Pathway figure: DAB2IP inhibits RAS-dependent signaling
Paper: Block one, unleash a hundred. Mechanisms of DAB2IP inactivation in cancer. Arianna Bellazzo, et al. Cell Death Differ. 2017 Jan;24(1):15-25. PMC5260500, Figure 2
Text mining of the figure suggests these Homo sapiens genes: ARAF, PIK3R3, RAF1, DAB2IP, PIK3CG, BRAF, PIK3CB, PIK3CD, AKT3, PIK3CA, AKT2, MAPK1, PIK3R4, PIK3R5, MAPK3, MAP2K1, AKT1, MAP2K2, PIK3R6, SART3

Caption: DAB2IP inhibits RAS-dependent signaling. DAB2IP is able to stimulate in vitro and in vivo the GTPase activity of RAS proteins (H-Ras, K-Ras, and N-Ras) facilitating GTP hydrolysis to GDP. As a RAS-GAP, DAB2IP negatively controls activation of MAP kinases in response to exogenous stimuli (i.e., EGF, epidermal growth factor) and operates to finely orchestrate proliferation and differentiation of normal and cancer cells., , , As a RAS-GAP, DAB2IP can also inhibit RAS-dependent activation of the PI3K–AKT pathway
